Reaction: H(+) + a (2R,3S,4S)-leucoanthocyanidin + NADPH = NADP(+) + a (2R,3S)-flavan-3-ol + H2O
Mass and charge balanced.
Compounds:
- H(+) (MNXM1; mnx:PROTON), H, charge 1, SMILES [H+]
- a (2R,3S,4S)-leucoanthocyanidin (MNXM738692; metacycM:CPD-11512), C15H5O3*9, charge 0, SMILES [*]C1=C([*])C([*])=C([C@H]2OC3=C(C([*])=C([*])C([*])=C3[*])[C@H](O)[C@@H]2O)C([*])=C1[*]
- NADPH (MNXM738702; chebi:57783), C21H26N7O17P3, charge -4, SMILES NC(=O)C1=CN([C@@H]2O[C@H](COP(=O)([O-])OP(=O)([O-])OC[C@H]3O[C@@H](N4C=NC5=C4N=CN=C5N)[C@H](OP(=O)([O-])[O-])[C@@H]3O)[C@@H](O)[C@H]2O)C=CC1
- NADP(+) (MNXM5; chebi:58349), C21H25N7O17P3, charge -3, SMILES NC(=O)C1=CC=C[N+]([C@@H]2O[C@H](COP(=O)([O-])OP(=O)([O-])OC[C@H]3O[C@@H](N4C=NC5=C4N=CN=C5N)[C@H](OP(=O)([O-])[O-])[C@@H]3O)[C@@H](O)[C@H]2O)=C1
- a (2R,3S)-flavan-3-ol (MNXM726728; metacycM:CPD-10359), C15H5O2*9, charge 0, SMILES [*]C1=C([*])C([*])=C([C@H]2OC3=C(C[C@@H]2O)C([*])=C([*])C([*])=C3[*])C([*])=C1[*]
- H2O (WATER; mnx:WATER), H2O, charge 0, SMILES [H]O[H]

The same reaction in each source database:
- MetaCyc: a (2R,3S)-flavan-3-ol + NADP+ + H2O <= a (2R,3S,4S)-leucoanthocyanidin + NADPH + H+

Names: leucoanthocyanidin reductase
EC numbers: 1.17.1.3 (leucoanthocyanidin reductase)
Source identifiers: MetaCyc RXN-10692
MetaNetX MNXR116467
